# C1c-C5a:*-*:C1a+C1a+O1a-C1a+C1a+O5a
KEGG reaction class RC00545 (atom-type changes at the reaction centre, the different atoms and the matched atoms)

Substrate-product pairs:
* Acetone / Propan-2-ol

Reactions:
* Propan-2-ol + NAD+ <=> Acetone + NADH + H+ (R10703)
* Acetone + NADPH + H+ <=> Propan-2-ol + NADP+ (R01550)
